Coenzyme M biosynthesis in Methanoregula boonei (strain DSM 21154 / JCM 14090 / 6A8)

Class: Cofactor biosynthesis

Member: Cysteate synthase, gene Mboo_2116, UniProt A7IA69, EC 2.5.1.76
  O-phospho-L-serine + sulfite + H(+) = L-cysteate + phosphate [RHEA:26486]
  Cofactors: pyridoxal 5'-phosphate
  Evidence for the pathway: by sequence model
